Pathway: UMP biosynthesis via de novo pathway
Organism: Rattus norvegicus (Rat)

Class: Pyrimidine metabolism

Sub-pathway: orotate from (S)-dihydroorotate (quinone route)
Step 1 of 1: Dihydroorotate dehydrogenase (quinone), mitochondrial, gene Dhodh, UniProt Q63707, EC 1.3.5.2
  (S)-dihydroorotate + a quinone => orotate + a quinol [RHEA:30187]
  ubiquinone-10 + (S)-dihydroorotate => ubiquinol-10 + orotate [RHEA:87711]
  Cofactors: FMN
  Location: Mitochondrion inner membrane; Single-pass membrane protein
  Function: Catalyzes the conversion of dihydroorotate to orotate with a quinone as electron acceptor, likely ubiquinone-10. Required for UMP biosynthesis via de novo pathway.
